Variant: PIGT deficiency
KEGG variant 51604v1, Homo sapiens
Type: Loss of function
Gene: PIGT  phosphatidylinositol glycan anchor biosynthesis class T

[Variations]
  mutations; OmimVar: 610272

[Networks]
  GPI-anchor biosynthesis (nt06018)

[Diseases]
  Multiple congenital anomalies-hypotonia-seizures syndrome (H01486)

[References]
  Lam C et al. Expanding the clinical and molecular characteristics of PIGT-CDG, a disorder of glycosylphosphatidylinositol anchors. Mol Genet Metab 115:128-140 (2015) doi:10.1016/j.ymgme.2015.04.007
